YNCL0004C (SGD:S000006524)
Organism: Saccharomyces cerevisiae S288C
Type: Gene Ontology causal activity model

Annotated activities:
- YNCL0004C acts in translational elongation [curator inference: PMID 9023104]
- YNCL0004C has triplet codon-amino acid adaptor activity [match to sequence model: PMID 9023104]
Other statements:
- YNCL0004C (located in cytosol) [curator inference: PMID 9023104]